Caption: In M. oryzae, cAMP signaling is the secondary messenger for surface sensing to initiate appressorium formation. Although their exact relationship is not clear, surface sensing signals must be transduced from the cAMP signaling to the Pmk1 MAP kinase pathway, which regulates appressorium development and plant penetration. Ras2 functions upstream both Pmk1 and cAMP signaling. Cap1 directly interacts with Mac1 and plays a role in the activation of Mac1, which may function downstream of Ras or MagB. In cells lacking Cap1, Mac1 cannot be fully activated, which leads to the reduced intracellular cAMP level and reduced appressorium formation. Exogenous cAMP partially suppresses the phenotype of Δcap1 mutant. Reduced intracellular cAMP may somehow affect the proper activation of Pmk1, which can explain the formation of subapical swollen bodies in the Δcap1 mutant. Cap1 may also interact with actin and is involved in cytoskeleton reorganization during appressorium morphogenesis. In addition, it is likely that Cap1 is involved in the feedback inhibition of Mac1 and Ras2 signaling by the activated Pmk1. Deletion of CAP1 may affect this process and result in the formation of branched germ tubes. The AB domain may play a critical role in the feedback inhibition by directly interact with Pmk1 or by being phosphorylated by Pmk1. Meanwhile, the Cap1ΔAB protein may be hyperactive in activating Mac1 via Ras2. Therefore, exogenous cAMP may overstimulate Ras signaling in the CAP1 ΔAB-GFP transformant and result in the inappropriate activation of the Pmk1 pathway, which may be responsible for the formation of melanized conidium compartments and appressoria in the absence of visible germ tubes.
Paper: The Cyclase-Associated Protein Cap1 Is Important for Proper Regulation of Infection-Related Morphogenesis in Magnaporthe oryzae . Xiaoying Zhou, et al. PLoS Pathog. 2012 Sep;8(9):e1002911. PMC3435248, F15
Pathway figure: The Cyclase-Associated Protein Cap1 Is Important for Proper Regulation of Infection-Related Morphogenesis in Magnaporthe oryzae
